Ligand: Sunitinib
Organism: Homo sapiens

Receptors in cell-cell communication lists:
ALK (ALK tyrosine kinase receptor): listed by MetaLinksDB; metabolite binding; score 868; metabolite inhibition
AXL (Tyrosine-protein kinase receptor UFO): listed by MetaLinksDB; metabolite binding; score 982; metabolite inhibition
BMPR2 (Bone morphogenetic protein receptor type-2): listed by MetaLinksDB; metabolite binding; score 237
CACNA1C (Voltage-dependent L-type calcium channel subunit alpha-1C): listed by MetaLinksDB; metabolite inhibition; score 700
CSF1R (Macrophage colony-stimulating factor 1 receptor): listed by MetaLinksDB; metabolite binding; score 986; metabolite inhibition
EGFR (Epidermal growth factor receptor): listed by MetaLinksDB; metabolite binding; score 753
EPHA5 (Ephrin type-A receptor 5): listed by MetaLinksDB; metabolite binding; score 360
EPHA7 (Ephrin type-A receptor 7): listed by MetaLinksDB; metabolite binding; score 555; metabolite inhibition
EPHB1 (Ephrin type-B receptor 1): listed by MetaLinksDB; metabolite binding; score 522; metabolite inhibition
EPHB4 (Ephrin type-B receptor 4): listed by MetaLinksDB; metabolite binding; score 389; metabolite inhibition
FGFR2 (Fibroblast growth factor receptor 2): listed by MetaLinksDB; metabolite binding; score 589; metabolite inhibition
FGFR3 (Fibroblast growth factor receptor 3): listed by MetaLinksDB; metabolite binding; score 705; metabolite inhibition
FLT1 (Vascular endothelial growth factor receptor 1): listed by MetaLinksDB; metabolite binding; score 997; metabolite inhibition
FLT3 (Receptor-type tyrosine-protein kinase FLT3): listed by MetaLinksDB; metabolite binding; score 998; metabolite inhibition
FLT4 (Vascular endothelial growth factor receptor 3): listed by MetaLinksDB; metabolite binding; score 996; metabolite inhibition
GFRA2 (GDNF family receptor alpha-2): listed by MetaLinksDB; metabolite inhibition; score 800
INSR (Insulin receptor): listed by MetaLinksDB; metabolite binding; score 530; metabolite inhibition
INSRR (Insulin receptor-related protein): listed by MetaLinksDB; metabolite binding; score 835; metabolite inhibition
KCNH2 (Voltage-gated inwardly rectifying potassium channel KCNH2): listed by MetaLinksDB; metabolite inhibition; score 793
KDR (Vascular endothelial growth factor receptor 2): listed by MetaLinksDB; metabolite binding; score 998; metabolite inhibition
KIT (Mast/stem cell growth factor receptor Kit): listed by MetaLinksDB; metabolite binding; score 998; metabolite inhibition
LTK (Leukocyte tyrosine kinase receptor): listed by MetaLinksDB; metabolite inhibition; score 666
MERTK (Tyrosine-protein kinase Mer): listed by MetaLinksDB; metabolite binding; score 874; metabolite inhibition
MET (Hepatocyte growth factor receptor): listed by MetaLinksDB; metabolite binding; score 464
MUSK (Muscle, skeletal receptor tyrosine-protein kinase): listed by MetaLinksDB; metabolite binding; score 503; metabolite inhibition
NTRK1 (High affinity nerve growth factor receptor): listed by MetaLinksDB; metabolite binding; score 872; metabolite inhibition
NTRK2 (BDNF/NT-3 growth factors receptor): listed by MetaLinksDB; metabolite binding; score 879; metabolite inhibition
PDGFRA (Platelet-derived growth factor receptor alpha): listed by MetaLinksDB; metabolite binding; score 994; metabolite inhibition
PDGFRB (Platelet-derived growth factor receptor beta): listed by MetaLinksDB; metabolite binding; score 999; metabolite inhibition
RET (Proto-oncogene tyrosine-protein kinase receptor Ret): listed by MetaLinksDB; metabolite binding; score 943; metabolite inhibition
SCN5A (Sodium channel protein type 5 subunit alpha): listed by MetaLinksDB; metabolite inhibition; score 700
TYRO3 (Tyrosine-protein kinase receptor TYRO3): listed by MetaLinksDB; metabolite binding; score 830; metabolite inhibition